Curated chemical-gene interactions, Comparative Toxicogenomics Database
Organism: Homo sapiens

Interactions in context:
- the compound binds to and results in decreased activity of HRH1 protein (PMID 2864258)

Compound: azatadine (MeSH C006656)
